Gluconeogenesis in Drosophila yakuba (Fruit fly)

Class: Carbohydrate biosynthesis

Member: Triosephosphate isomerase, gene Tpi, UniProt O77458, EC 5.3.1.1
  D-glyceraldehyde 3-phosphate = dihydroxyacetone phosphate [RHEA:18585]
